Organism: Mus musculus (Mouse)

Member: Diacylglycerol O-acyltransferase 2, gene Dgat2, UniProt Q9DCV3, EC 2.3.1.20, 2.3.1.76
  an acyl-CoA + a 1,2-diacyl-sn-glycerol => a triacyl-sn-glycerol + CoA [RHEA:10868] PMID:15834126, PMID:16106050
  all-trans-retinol + an acyl-CoA => an all-trans-retinyl ester + CoA [RHEA:11488]
  1,2-di-(9Z-octadecenoyl)-sn-glycerol + hexadecanoyl-CoA => 1,2-di-(9Z)-octadecenoyl-3-hexadecanoyl-sn-glycerol + CoA [RHEA:38163] PMID:15834126, PMID:16106050
  1,2-di-(9Z-octadecenoyl)-sn-glycerol + (9Z)-octadecenoyl-CoA => 1,2,3-tri-(9Z-octadecenoyl)-glycerol + CoA [RHEA:38219] PMID:21680734, PMID:23066022
  1,3-di-(9Z-octadecenoyl)-glycerol + (9Z)-octadecenoyl-CoA => 1,2,3-tri-(9Z-octadecenoyl)-glycerol + CoA [RHEA:38435] PMID:23066022
  2,3-di-(9Z)-octadecenoyl-sn-glycerol + (9Z)-octadecenoyl-CoA => 1,2,3-tri-(9Z-octadecenoyl)-glycerol + CoA [RHEA:38439] PMID:23066022
  2-(9Z-octadecenoyl)-glycerol + hexadecanoyl-CoA => 1-hexadecanoyl-2-(9Z-octadecenoyl)-sn-glycerol + CoA [RHEA:38071] PMID:15834126
  2-(9Z-octadecenoyl)-glycerol + (9Z)-octadecenoyl-CoA => 1,2-di-(9Z-octadecenoyl)-sn-glycerol + CoA [RHEA:37911]
  all-trans-retinol + hexadecanoyl-CoA => all-trans-retinyl hexadecanoate + CoA [RHEA:38175]
  1-O-(9Z-octadecenyl)-glycerol + (9Z)-octadecenoyl-CoA => 1-O-(9Z-octadecyl)-3-(9Z-octadecenoyl)-glycerol + CoA [RHEA:55340]
  1-(9Z-octadecenoyl)-glycerol + (9Z)-octadecenoyl-CoA => 1,2-di-(9Z-octadecenoyl)-glycerol + CoA [RHEA:37915]
  Regulation: Inhibited by niacin.
  Location: Endoplasmic reticulum membrane; Multi-pass membrane protein. Lipid droplet. Cytoplasm, perinuclear region
Member: Glycerol-3-phosphate acyltransferase 3, gene Gpat3, UniProt Q8C0N2, EC 2.3.1.15, 2.3.1.51
  sn-glycerol 3-phosphate + an acyl-CoA => a 1-acyl-sn-glycero-3-phosphate + CoA [RHEA:15325] PMID:17170135
  a 1-acyl-sn-glycero-3-phosphate + an acyl-CoA => a 1,2-diacyl-sn-glycero-3-phosphate + CoA [RHEA:19709]
  dodecanoyl-CoA + sn-glycerol 3-phosphate => 1-dodecanoyl-sn-glycerol 3-phosphate + CoA [RHEA:35727] PMID:17170135
  sn-glycerol 3-phosphate + hexadecanoyl-CoA => 1-hexadecanoyl-sn-glycero-3-phosphate + CoA [RHEA:35723] PMID:11003606
  sn-glycerol 3-phosphate + (9Z)-octadecenoyl-CoA => 1-(9Z-octadecenoyl)-sn-glycero-3-phosphate + CoA [RHEA:37199] PMID:11003606
  (9Z,12Z)-octadecadienoyl-CoA + sn-glycerol 3-phosphate => 1-(9Z,12Z)-octadecadienoyl-sn-glycero-3-phosphate + CoA [RHEA:37203]
  1-tetradecanoyl-sn-glycerol 3-phosphate + (9Z)-octadecenoyl-CoA => 1-tetradecanoyl-2-(9Z)-octadecenoyl-sn-glycero-3-phosphate + CoA [RHEA:37187]
  1-hexadecanoyl-sn-glycero-3-phosphate + (9Z)-octadecenoyl-CoA => 1-hexadecanoyl-2-(9Z-octadecenoyl)-sn-glycero-3-phosphate + CoA [RHEA:33187]
  1-(9Z-octadecenoyl)-sn-glycero-3-phosphate + (9Z)-octadecenoyl-CoA => 1,2-di-(9Z-octadecenoyl)-sn-glycero-3-phosphate + CoA [RHEA:37131]
  1-(6Z,9Z,12Z-octadecatrienoyl)-sn-glycero-3-phosphate + (9Z)-octadecenoyl-CoA => (6Z,9Z,12Z)-octadecatrienoyl-2-(9Z)-octadecenoyl-sn-glycero-3-phosphate + CoA [RHEA:37179]
  1-(9Z,12Z,15Z)-octadecatrienoyl-sn-glycero-3-phosphate + (9Z)-octadecenoyl-CoA => 1-(9Z,12Z,15Z)-octadecatrienoyl-2-(9Z)-octadecenoyl-sn-glycero-3-phosphate + CoA [RHEA:37139]
  1-(9Z-octadecenoyl)-sn-glycero-3-phosphate + tetradecanoyl-CoA => 1-(9Z)-octadecenoyl-2-tetradecanoyl-sn-glycero-3-phosphate + CoA [RHEA:37171]
  1-(9Z-octadecenoyl)-sn-glycero-3-phosphate + hexadecanoyl-CoA => 1-(9Z)-octadecenoyl-2-hexadecanoyl-sn-glycero-3-phosphate + CoA [RHEA:37143]
  1-(9Z-octadecenoyl)-sn-glycero-3-phosphate + octadecanoyl-CoA => 1-(9Z-octadecenoyl)-2-octadecanoyl-sn-glycero-3-phosphate + CoA [RHEA:37147]
  1-(9Z-octadecenoyl)-sn-glycero-3-phosphate + (9Z,12Z)-octadecadienoyl-CoA => 1-(9Z)-octadecenoyl-2-(9Z,12Z)-octadecadienoyl-sn-glycero-3-phosphate + CoA [RHEA:37159]
  1-(5Z,8Z,11Z,14Z-eicosatetraenoyl)-sn-glycero-3-phosphate + (9Z)-octadecenoyl-CoA => 1-(5Z,8Z,11Z,14Z)-eicosatetraenoyl-2-(9Z)-octadecenoyl-sn-glycero-3-phosphate + CoA [RHEA:37455]
  Location: Endoplasmic reticulum membrane; Multi-pass membrane protein
Member: 2-acylglycerol O-acyltransferase 1, gene Mogat1, UniProt Q91ZV4, EC 2.3.1.22
  a 2-acylglycerol + an acyl-CoA => a 1,2-diacylglycerol + CoA [RHEA:16741] PMID:12077311, PMID:12621063, PMID:16106050
  2-(9Z-octadecenoyl)-glycerol + butanoyl-CoA => 1-butanoyl-2-(9Z-octadecenoyl)-glycerol + CoA [RHEA:77271] PMID:12621063
  2-(9Z-octadecenoyl)-glycerol + octanoyl-CoA => 1-octanoyl-2-(9Z-octadecenoyl)-glycerol + CoA [RHEA:77539] PMID:12621063
  2-(9Z-octadecenoyl)-glycerol + dodecanoyl-CoA => 1-dodecanoyl-2-(9Z-octadecenoyl)-glycerol + CoA [RHEA:77275] PMID:12621063
  2-(9Z-octadecenoyl)-glycerol + tetradecanoyl-CoA => 1-tetradecanoyl-2-(9Z-octadecenoyl)-glycerol + CoA [RHEA:77279] PMID:12621063
  2-(9Z-octadecenoyl)-glycerol + hexadecanoyl-CoA => 1-hexadecanoyl-2-(9Z-octadecenoyl)-glycerol + CoA [RHEA:77283] PMID:12621063, PMID:16106050
  2-(9Z-octadecenoyl)-glycerol + octadecanoyl-CoA => 1-octadecanoyl-2-(9Z-octadecenoyl)-glycerol + CoA [RHEA:77287] PMID:12621063
  eicosanoyl-CoA + 2-(9Z-octadecenoyl)-glycerol => 1-eicosanoyl-2-(9Z-octadecenoyl)-glycerol + CoA [RHEA:77543] PMID:12621063
  2-(9Z-octadecenoyl)-glycerol + (9Z)-octadecenoyl-CoA => 1,2-di-(9Z-octadecenoyl)-glycerol + CoA [RHEA:39951] PMID:12621063
  2-(9Z-octadecenoyl)-glycerol + (9Z,12Z)-octadecadienoyl-CoA => 1-(9Z,12Z-octadecadienoyl)-2-(9Z-octadecenoyl)-glycerol + CoA [RHEA:77291] PMID:12621063
  2-(9Z-octadecenoyl)-glycerol + (5Z,8Z,11Z,14Z)-eicosatetraenoyl-CoA => 1-(5Z,8Z,11Z,14Z-eicosatetraenoyl)-2-(9Z-octadecenoyl)-glycerol + CoA [RHEA:77547] PMID:12621063
  a 2-acylglycerol + an acyl-CoA => a 1,2-diacyl-sn-glycerol + CoA [RHEA:32947] PMID:12077311, PMID:12621063
  a 2-acylglycerol + an acyl-CoA => a 2,3-diacyl-sn-glycerol + CoA [RHEA:38467] PMID:12077311, PMID:12621063
  a 1-acylglycerol + an acyl-CoA => a 1,2-diacylglycerol + CoA [RHEA:39943] PMID:12077311, PMID:12621063
  1-dodecanoylglycerol + (9Z)-octadecenoyl-CoA => 1-dodecanoyl-2-(9Z-octadecenoyl)-glycerol + CoA [RHEA:38115] PMID:12621063
  1-tetradecanoylglycerol + (9Z)-octadecenoyl-CoA => 1-tetradecanoyl-2-(9Z-octadecenoyl)-glycerol + CoA [RHEA:38119] PMID:12621063
  1-hexadecanoylglycerol + (9Z)-octadecenoyl-CoA => 1-hexadecanoyl-2-(9Z-octadecenoyl)-glycerol + CoA [RHEA:38123] PMID:12621063
  1-(9Z-octadecenoyl)-glycerol + (9Z)-octadecenoyl-CoA => 1,2-di-(9Z-octadecenoyl)-glycerol + CoA [RHEA:37915] PMID:12621063
  1-(9Z,12Z-octadecadienoyl)-glycerol + (9Z)-octadecenoyl-CoA => 1-(9Z,12Z-octadecadienoyl)-2-(9Z-octadecenoyl)-glycerol + CoA [RHEA:38131] PMID:12621063
  1-(9Z,12Z,15Z-octadecatrienoyl)-glycerol + (9Z)-octadecenoyl-CoA => 1-(9Z,12Z,15Z-octadecatrienoyl)-2-(9Z-octadecenoyl)-glycerol + CoA [RHEA:38135] PMID:12621063
  1-(5Z,8Z,11Z,14Z-eicosatetraenoyl)-glycerol + (9Z)-octadecenoyl-CoA => 1-(5Z,8Z,11Z,14Z-eicosatetraenoyl)-2-(9Z-octadecenoyl)-glycerol + CoA [RHEA:38139] PMID:12621063
  a 1-acylglycerol + an acyl-CoA => a 1,3-diacylglycerol + CoA [RHEA:77571] PMID:12077311, PMID:12621063
  1-dodecanoylglycerol + (9Z)-octadecenoyl-CoA => 1-dodecanoyl-3-(9Z-octadecenoyl)-glycerol + CoA [RHEA:77587] PMID:12621063
  1-hexadecanoylglycerol + (9Z)-octadecenoyl-CoA => 1-(9Z-octadecenoyl)-3-hexadecanoylglycerol + CoA [RHEA:77563] PMID:12621063
  1-octadecanoylglycerol + (9Z)-octadecenoyl-CoA => 1-octadecanoyl-3-(9Z-octadecenoyl)-glycerol + CoA [RHEA:77583] PMID:12621063
  1-(9Z-octadecenoyl)-sn-glycerol + (9Z)-octadecenoyl-CoA => 1,3-di-(9Z-octadecenoyl)-glycerol + CoA [RHEA:77267] PMID:12077311
  1-(9Z,12Z-octadecadienoyl)-glycerol + (9Z)-octadecenoyl-CoA => 1-(9Z-octadecenoyl)-3-(9Z,12Z-octadecadienoyl)-glycerol + CoA [RHEA:77591] PMID:12621063
  1-(9Z,12Z,15Z-octadecatrienoyl)-glycerol + (9Z)-octadecenoyl-CoA => 1-(9Z,12Z,15Z-octadecatrienoyl)-3-(9Z-octadecenoyl)-glycerol + CoA [RHEA:77595] PMID:12621063
  a 1-acyl-sn-glycerol + an acyl-CoA => a 1,3-diacyl-sn-glycerol + CoA [RHEA:77559] PMID:12077311
  a 3-acyl-sn-glycerol + an acyl-CoA => a 1,3-diacyl-sn-glycerol + CoA [RHEA:77555] PMID:12077311
  3-octadecanoyl-sn-glycerol + (9Z)-octadecenoyl-CoA => 1-(9Z-octadecenoyl)-3-octadecanoyl-sn-glycerol + CoA [RHEA:77551] PMID:12077311
  Location: Endoplasmic reticulum membrane; Multi-pass membrane protein
  Evidence for the pathway: curator inference (PMID:12077311, PMID:12621063)
Member: 2-acylglycerol O-acyltransferase 2, gene Mogat2, UniProt Q80W94, EC 2.3.1.20, 2.3.1.22
  a 2-acylglycerol + an acyl-CoA => a 1,2-diacylglycerol + CoA [RHEA:16741] PMID:12621063, PMID:12730219
  2-(9Z-octadecenoyl)-glycerol + octanoyl-CoA => 1-octanoyl-2-(9Z-octadecenoyl)-glycerol + CoA [RHEA:77539] PMID:12730219
  2-(9Z-octadecenoyl)-glycerol + dodecanoyl-CoA => 1-dodecanoyl-2-(9Z-octadecenoyl)-glycerol + CoA [RHEA:77275] PMID:12730219
  2-(9Z-octadecenoyl)-glycerol + hexadecanoyl-CoA => 1-hexadecanoyl-2-(9Z-octadecenoyl)-glycerol + CoA [RHEA:77283] PMID:12730219
  2-(9Z-octadecenoyl)-glycerol + octadecanoyl-CoA => 1-octadecanoyl-2-(9Z-octadecenoyl)-glycerol + CoA [RHEA:77287] PMID:12730219
  2-(9Z-octadecenoyl)-glycerol + (9Z)-octadecenoyl-CoA => 1,2-di-(9Z-octadecenoyl)-glycerol + CoA [RHEA:39951] PMID:12730219
  2-(9Z-octadecenoyl)-glycerol + (9Z,12Z)-octadecadienoyl-CoA => 1-(9Z,12Z-octadecadienoyl)-2-(9Z-octadecenoyl)-glycerol + CoA [RHEA:77291] PMID:12730219
  eicosanoyl-CoA + 2-(9Z-octadecenoyl)-glycerol => 1-eicosanoyl-2-(9Z-octadecenoyl)-glycerol + CoA [RHEA:77543] PMID:12730219
  2-(9Z-octadecenoyl)-glycerol + (5Z,8Z,11Z,14Z)-eicosatetraenoyl-CoA => 1-(5Z,8Z,11Z,14Z-eicosatetraenoyl)-2-(9Z-octadecenoyl)-glycerol + CoA [RHEA:77547] PMID:12730219
  a 2-acylglycerol + an acyl-CoA => a 1,2-diacyl-sn-glycerol + CoA [RHEA:32947] PMID:12621063, PMID:12730219
  a 2-acylglycerol + an acyl-CoA => a 2,3-diacyl-sn-glycerol + CoA [RHEA:38467] PMID:12621063, PMID:12730219
  a 1-acylglycerol + an acyl-CoA => a 1,2-diacylglycerol + CoA [RHEA:39943] PMID:12621063, PMID:12730219
  1-dodecanoylglycerol + (9Z)-octadecenoyl-CoA => 1-dodecanoyl-2-(9Z-octadecenoyl)-glycerol + CoA [RHEA:38115] PMID:12730219
  1-tetradecanoylglycerol + (9Z)-octadecenoyl-CoA => 1-tetradecanoyl-2-(9Z-octadecenoyl)-glycerol + CoA [RHEA:38119] PMID:12730219
  1-hexadecanoylglycerol + (9Z)-octadecenoyl-CoA => 1-hexadecanoyl-2-(9Z-octadecenoyl)-glycerol + CoA [RHEA:38123] PMID:12730219
  1-(9Z-octadecenoyl)-glycerol + (9Z)-octadecenoyl-CoA => 1,2-di-(9Z-octadecenoyl)-glycerol + CoA [RHEA:37915] PMID:12730219
  1-(9Z,12Z-octadecadienoyl)-glycerol + (9Z)-octadecenoyl-CoA => 1-(9Z,12Z-octadecadienoyl)-2-(9Z-octadecenoyl)-glycerol + CoA [RHEA:38131] PMID:12730219
  1-(9Z,12Z,15Z-octadecatrienoyl)-glycerol + (9Z)-octadecenoyl-CoA => 1-(9Z,12Z,15Z-octadecatrienoyl)-2-(9Z-octadecenoyl)-glycerol + CoA [RHEA:38135] PMID:12730219
  a 1-acylglycerol + an acyl-CoA => a 1,3-diacylglycerol + CoA [RHEA:77571] PMID:12621063, PMID:12730219
  1-octanoylglycerol + (9Z)-octadecenoyl-CoA => 1-octanoyl-3-(9Z-octadecenoyl)-glycerol + CoA [RHEA:77579] PMID:12730219
  1-dodecanoylglycerol + (9Z)-octadecenoyl-CoA => 1-dodecanoyl-3-(9Z-octadecenoyl)-glycerol + CoA [RHEA:77587] PMID:12730219
  1-hexadecanoylglycerol + (9Z)-octadecenoyl-CoA => 1-(9Z-octadecenoyl)-3-hexadecanoylglycerol + CoA [RHEA:77563] PMID:12730219
  1-octadecanoylglycerol + (9Z)-octadecenoyl-CoA => 1-octadecanoyl-3-(9Z-octadecenoyl)-glycerol + CoA [RHEA:77583] PMID:12730219
  1-(9Z-octadecenoyl)-sn-glycerol + (9Z)-octadecenoyl-CoA => 1,3-di-(9Z-octadecenoyl)-glycerol + CoA [RHEA:77267] PMID:12730219
  1-(9Z,12Z-octadecadienoyl)-glycerol + (9Z)-octadecenoyl-CoA => 1-(9Z-octadecenoyl)-3-(9Z,12Z-octadecadienoyl)-glycerol + CoA [RHEA:77591] PMID:12730219
  1-(9Z,12Z,15Z-octadecatrienoyl)-glycerol + (9Z)-octadecenoyl-CoA => 1-(9Z,12Z,15Z-octadecatrienoyl)-3-(9Z-octadecenoyl)-glycerol + CoA [RHEA:77595] PMID:12730219
  1-O-alkylglycerol + an acyl-CoA => 1-O-alkyl-3-acylglycerol + CoA [RHEA:77627] PMID:12730219
  1-O-hexadecylglycerol + (9Z)-octadecenoyl-CoA => 1-O-hexadecyl-3-(9Z)-octadecenoylglycerol + CoA [RHEA:77575] PMID:12730219
  an acyl-CoA + a 1,2-diacyl-sn-glycerol => a triacyl-sn-glycerol + CoA [RHEA:10868] PMID:12730219
  1,2-di-(9Z-octadecenoyl)-sn-glycerol + (9Z)-octadecenoyl-CoA => 1,2,3-tri-(9Z-octadecenoyl)-glycerol + CoA [RHEA:38219] PMID:12730219
  2-(9Z-octadecenoyl)-glycerol + butanoyl-CoA => 1-butanoyl-2-(9Z-octadecenoyl)-glycerol + CoA [RHEA:77271]
  2-(9Z-octadecenoyl)-glycerol + tetradecanoyl-CoA => 1-tetradecanoyl-2-(9Z-octadecenoyl)-glycerol + CoA [RHEA:77279]
  1-decanoylglycerol + (9Z)-octadecenoyl-CoA => 1-decanoyl-2-(9Z-octadecenoyl)-glycerol + CoA [RHEA:38019]
  1-octadecanoylglycerol + (9Z)-octadecenoyl-CoA => 1-octadecanoyl-2-(9Z-octadecenoyl)-glycerol + CoA [RHEA:38127]
  1-(5Z,8Z,11Z,14Z-eicosatetraenoyl)-glycerol + (9Z)-octadecenoyl-CoA => 1-(5Z,8Z,11Z,14Z-eicosatetraenoyl)-2-(9Z-octadecenoyl)-glycerol + CoA [RHEA:38139]
  1-decanoylglycerol + (9Z)-octadecenoyl-CoA => 1-decanoyl-3-(9Z-octadecenoyl)-glycerol + CoA [RHEA:77615]
  1-tetradecanoylglycerol + (9Z)-octadecenoyl-CoA => 1-tetradecanoyl-3-(9Z-octadecenoyl)-glycerol + CoA [RHEA:77631]
  1-(5Z,8Z,11Z,14Z-eicosatetraenoyl)-glycerol + (9Z)-octadecenoyl-CoA => 1-(5Z,8Z,11Z,14Z-eicosatetraenoyl)-3-(9Z-octadecenoyl)-glycerol + CoA [RHEA:77635]
  1-O-(9Z-octadecenyl)-glycerol + (9Z)-octadecenoyl-CoA => 1-O-(9Z-octadecyl)-3-(9Z-octadecenoyl)-glycerol + CoA [RHEA:55340]
  1-O-(9Z-octadecyl)-3-(9Z-octadecenoyl)-glycerol + (9Z)-octadecenoyl-CoA => 1-O-(9Z-octadecenyl)-2,3-di-(9Z-octadecenoyl)glycerol + CoA [RHEA:55344]
  Regulation: Inhibited by oleic acid and sphingosine, while it is stimulated by phosphatidylcholine, phosphatidylserine and phosphatidic acid.
  Location: Endoplasmic reticulum membrane; Multi-pass membrane protein. Cytoplasm, perinuclear region
Member: Phosphoenolpyruvate carboxykinase [GTP], mitochondrial, gene Pck2, UniProt Q8BH04, EC 4.1.1.32, 2.7.11.-
  oxaloacetate + GTP => phosphoenolpyruvate + GDP + CO2 [RHEA:10388] PMID:41850288
  L-threonyl-[protein] + ATP => O-phospho-L-threonyl-[protein] + ADP + H(+) [RHEA:46608]
  Cofactors: Mn(2+)
  Location: Mitochondrion
  Evidence for the pathway: experimental (PMID:41850288)
Member: Solute carrier family 25 member 35, gene Slc25a35, UniProt Q5SWT3
  phosphoenolpyruvate(out) = phosphoenolpyruvate(in) [RHEA:87311] PMID:41850288
  a dicarboxylate(in) + sulfate(out) = a dicarboxylate(out) + sulfate(in) [RHEA:76595]
  Regulation: Phosphoenolpyruvate transport is up-regulated at acidic pH.
  Location: Mitochondrion inner membrane; Multi-pass membrane protein
  Evidence for the pathway: experimental (PMID:41850288)

Pathway: triacylglycerol biosynthesis (glycerolipid metabolism) in Mus musculus (Mouse).
